Zn2+ (cpd00034) in ModelSEED biochemistry

formula Zn, charge 2, mass 65.0; SMILES [Zn+2]; InChIKey PTFCDOFLOPIGGS-UHFFFAOYSA-N

Synonyms: ZINC ION; Zinc; Zinc cation; Zinc ion; Zn; Zn(2+); Zn(II); Zn(II) (incorrect)

KEGG C00038; MetaCyc ZN+2; ChEBI 29105; BiGG zn2

Formed in:
- H2O [inside] + ATP [inside] + Zn2+ [outside] => ADP [inside] + Phosphate [inside] + Zn2+ [inside] + H+ [inside] (rxn05150, EC 3.A.1.15.-, 7.2.2.s)
- Zn2+ [inside] + H+ [outside] + K+ [outside] <=> Zn2+ [outside] + H+ [inside] + K+ [inside] (rxn05315)
- Zn2+ [outside] + H+ [outside] + Citrate [outside] <=> Zn2+ [inside] + H+ [inside] + Citrate [inside] (rxn05523)
- H2O [inside] + ATP [inside] + Zn2+ [inside] => ADP [inside] + Phosphate [inside] + Zn2+ [outside] + H+ [inside] (rxn09388, EC 3.6.3.5, 7.2.2.j)
- Zn2+ [inside] + H+ [outside] <=> Zn2+ [outside] + H+ [inside] (rxn09389)
- Zn2+ [inside] <=> Zn2+ [outside] (rxn09390)
- Zn2+ [outside] + H+ [outside] <=> Zn2+ [inside] + H+ [inside] (rxn43657)
- Zn2+ [outside] + 2 H2CO3 [outside] <=> Zn2+ [inside] + 2 H2CO3 [inside] (rxn55223)
- Zn2+ [outside] + H2CO3 [outside] + Selenite [outside] <=> Zn2+ [inside] + H2CO3 [inside] + Selenite [inside] (rxn55226)
- Zn2+ [outside] + Fe+2 [outside] <=> Zn2+ [inside] + Fe+2 [inside] (rxn58416)
- Zn2+ [outside] + H+ [outside] <=> Zn2+ [outside] + H+ [inside] (rxn60761)
Consumed in:
- Zn2+ + EG11969-MONOMER <=> CPLX0-7677 (rxn28707)
- Zn2+ + CPLX0-7679 <=> CPLX0-7680 (rxn28708)
- Zn2+ + EG11320-MONOMER <=> CPLX0-8061 (rxn28756)